EPHB3 (EPH receptor B3)
Homo sapiens, PhosphoSitePlus regulatory sites

Protein type: EC 2.7.10.1; KINASE; Kinase, protein; Membrane protein, integral; Protein kinase, TK; Protein kinase, tyrosine (receptor)
UniProt: P54753

Modified sites with a known effect (1):
- Y614 phosphorylation: VYIDPFTyEDPNEAV | domain EphA2_TM | function: molecular association, regulation | protein binding: RASA1 (induced); Fyn (induced); CRK (induced) | PMID 9674711
